D-glycero-D-manno-heptose 7-phosphate biosynthesis in Sodalis glossinidius (strain morsitans)

Class: Carbohydrate biosynthesis

Sub-pathway: D-glycero-alpha-D-manno-heptose 7-phosphate and D-glycero-beta-D-manno-heptose 7-phosphate from sedoheptulose 7-phosphate
Step 1 of 1: Phosphoheptose isomerase, gene gmhA (SG0595), UniProt Q2NVF5, EC 5.3.1.28
  2 D-sedoheptulose 7-phosphate = D-glycero-alpha-D-manno-heptose 7-phosphate + D-glycero-beta-D-manno-heptose 7-phosphate [RHEA:27489]
  Cofactors: Zn(2+)
  Location: Cytoplasm
  Evidence for the pathway: by sequence model
